# Mannitol
KEGG compound C00392
Also called: D-Mannitol

Properties
  Formula: C6H14O6
  Exact mass: 182.0790
  Mol weight: 182.17

Reactions
  Mannitol + 2 Ferricytochrome c <=> D-Fructose + 2 Ferrocytochrome c + 2 H+ (R00865, EC 1.1.2.2)
  Mannitol + NAD+ <=> D-Fructose + NADH + H+ (R00868, EC 1.1.1.11, 1.1.1.67)
  Mannitol + NADP+ <=> D-Fructose + NADPH + H+ (R00870, EC 1.1.1.138)
  D-Mannitol 1-phosphate + H2O <=> Mannitol + Orthophosphate (R02167, EC 3.1.3.22)
  Protein N(pi)-phospho-L-histidine + Mannitol <=> Protein histidine + D-Mannitol 1-phosphate (R02704, EC 2.7.1.197)
  Mannitol + Oxygen <=> D-Mannose + Hydrogen peroxide (R05698, EC 1.1.3.40)
  Mannitol + NAD+ <=> D-Mannose + NADH + H+ (R07135, EC 1.1.1.255)

Pathways
  Fructose and mannose metabolism (map00051)
  Metabolic pathways (map01100)
  ABC transporters (map02010)
  Phosphotransferase system (PTS) (map02060)

Classification
  Compounds with biological roles > Carbohydrates > Monosaccharides > Sugar alcohols

Comment
  Same as: D00062

Cross-references
  CAS: 69-65-8
  PubChem: 3682
  ChEBI: 16899
  KNApSAcK: C00001165
  PDB-CCD: MTL[PDBj]
  J-GLOBAL: J2.369H
